MNXR192760: S-adenosyl-L-methionine:2-heptyl-1-hydroxyquinolin-4(1H)-one methyltransferase

Reaction: S-adenosyl-L-homocysteine (MNXM1102167) + 2-heptyl-1-methoxy-4(1H)-quinolinone (MNXM1120471) + H(+) (MNXM1) = S-adenosyl-L-methionine (MNXM1363767) + 2-heptyl-4-hydroxyquinoline N-oxide (MNXM1364479)
Mass and charge balanced.
Compounds:
- S-adenosyl-L-homocysteine (MNXM1102167; chebi:57856), C14H20N6O5S, charge 0, SMILES NC1=NC=NC2=C1N=CN2[C@@H]1O[C@H](CSCC[C@H]([NH3+])C(=O)[O-])[C@@H](O)[C@H]1O
- 2-heptyl-1-methoxy-4(1H)-quinolinone (MNXM1120471; chebi:157769), C17H23NO2, charge 0, SMILES CCCCCCCC1=CC(=O)C2=C(C=CC=C2)N1OC
- H(+) (MNXM1; mnx:PROTON), H, charge 1, SMILES [H+]
- S-adenosyl-L-methionine (MNXM1363767; chebi:59789), C15H23N6O5S, charge 1, SMILES C[S+](CC[C@H]([NH3+])C(=O)[O-])C[C@H]1O[C@@H](N2C=NC3=C2N=CN=C3N)[C@H](O)[C@@H]1O
- 2-heptyl-4-hydroxyquinoline N-oxide (MNXM1364479; chebi:28362), C16H21NO2, charge 0, SMILES CCCCCCCC1=CC(O)=C2C=CC=CC2=[N+]1[O-]
EC numbers: 2.1.1.374 (2-heptyl-1-hydroxyquinolin-4(1H)-one methyltransferase)

The same reaction in each source database:
- KEGG R12667 (S-adenosyl-L-methionine:2-heptyl-1-hydroxyquinolin-4(1H)-one methyltransferase): S-Adenosyl-L-methionine + 2-Heptyl-4-hydroxyquinoline-N-oxide <=> S-Adenosyl-L-homocysteine + 2-Heptyl-1-methoxyquinolin-4(1H)-one
